Organism: Rattus norvegicus
Source: PhosphoSitePlus regulatory sites

Modified sites with a known effect (1):
- K670 sumoylation: AVHPIHVkEEPLDPE | function: molecular association, regulation | process: transcription, inhibited; signaling pathway regulation | protein binding: CTBP1 (induced) | note: regulates neuronal morphogenesis and development | PMID 28408745

Protein: Foxp1 (forkhead box P1)
Protein type: C2H2-type zinc finger protein; Cell cycle regulation; DNA-binding; Transcription factor
UniProt: Q498D1
